Drug: Potassium copper chlorophyllin
KEGG drug D11518

[Properties]
* Formula: C34H29N4O7. Cu. 3K
* Exact mass: 785.0243
* Mol weight: 786.46

[Efficacy]
* Mucosal protectant

[Classification]
* Risk category of Japanese OTC drugs > Third-class OTC drugs > Inorganic and organic chemicals > Copper chlorophyllin

[Cross-references]
* CAS: 72984-31-7
* PubChem: 384585494
